# hsa-miR-548d-3p

Organism: Mus musculus
Source: miRTarBase
Content: experimentally tested microRNA to target interactions; genes are those of the organism named

Weak evidence from HITS-CLIP聽, PMID 24038734 (1):
- H6pd (hexose-6-phosphate dehydrogenase (glucose 1-dehydrogenase))
